# Oxytetracycline calcium (USP)
KEGG drug D05322
Also called: Terramycin (TN)

Properties:
* Formula: C22H22N2O9. Ca
* Exact mass: 498.0951
* Mol weight: 498.50

Efficacy:
* Antibacterial, Protein biosynthesis inhibitor

Targets:
* 30S ribosomal subunit

Pathways of the targets:
* Ribosome (ko03010)

Interactions:
* Drug interaction

Class:
* Antibacterial
* DG01197  Tetracycline antibiotic

Classification:
* Anatomical Therapeutic Chemical (ATC) classification > A ALIMENTARY TRACT AND METABOLISM > A01 STOMATOLOGICAL PREPARATIONS > A01A STOMATOLOGICAL PREPARATIONS > A01AB Antiinfectives and antiseptics for local oral treatment > A01AB25 Oxytetracycline
* Anatomical Therapeutic Chemical (ATC) classification > D DERMATOLOGICALS > D06 ANTIBIOTICS AND CHEMOTHERAPEUTICS FOR DERMATOLOGICAL USE > D06A ANTIBIOTICS FOR TOPICAL USE > D06AA Tetracycline and derivatives > D06AA03 Oxytetracycline
* Anatomical Therapeutic Chemical (ATC) classification > G GENITO URINARY SYSTEM AND SEX HORMONES > G01 GYNECOLOGICAL ANTIINFECTIVES AND ANTISEPTICS > G01A ANTIINFECTIVES AND ANTISEPTICS, EXCL. COMBINATIONS WITH CORTICOSTEROIDS > G01AA Antibiotics > G01AA07 Oxytetracycline
* Anatomical Therapeutic Chemical (ATC) classification > J ANTIINFECTIVES FOR SYSTEMIC USE > J01 ANTIBACTERIALS FOR SYSTEMIC USE > J01A TETRACYCLINES > J01AA Tetracyclines > J01AA06 Oxytetracycline
* Anatomical Therapeutic Chemical (ATC) classification > S SENSORY ORGANS > S01 OPHTHALMOLOGICALS > S01A ANTIINFECTIVES > S01AA Antibiotics > S01AA04 Oxytetracycline
* Drug groups > Antibacterial > DG01197  Tetracycline antibiotic > DG00397  Oxytetracycline
* Antimicrobials > Antibacterials > Protein biosynthesis inhibitor > Tetracycline

Comment:
* ATC code: A01AB25 D06AA03 G01AA07 J01AA06 S01AA04
* Chemical structure group: DG00397
* Product (DG00397): D01596<JP>

Cross-references:
* CAS: 15251-48-6
* PubChem: 47207017
* LigandBox: D05322
* NIKKAJI: J220.544K
